A KEGG ortholog group

Functional classification
* KEGG Orthology (KO) > Brite Hierarchies > Protein families: signaling and cellular processes > Transporters
* Transporters > Solute carrier family (SLC) > SLC35: Nucleoside-sugar transporter

This ortholog is solute carrier family 35 (UDP-xylose/UDP-N-acetylglucosamine transporter), member B4.
KEGG ortholog K15278
Symbol: SLC35B4, YEA4

Genes in model organisms
* Homo sapiens (human): SLC35B4
* Mus musculus (house mouse): Slc35b4
* Drosophila melanogaster (fruit fly): CG14511, Efr
* Caenorhabditis elegans (nematode): nstp-1, nstp-2
* Saccharomyces cerevisiae (budding yeast): YEA4
* Rattus norvegicus (rat): Slc35b4
* Danio rerio (zebrafish): slc35b4
* Schizosaccharomyces pombe (fission yeast): yea4

Cross-references
* GO: 0005462 0005464 0005338
* TC: 2.A.7.10

References
* Ishida N and Kawakita M. Molecular physiology and pathology of the nucleotide sugar transporter family (SLC35). Pflugers Arch 447:768-75 (2004) PMID:12759756
